HYAL2 (Homo sapiens): relations recorded in Comparative Toxicogenomics Database

HYAL2 is affected by 17beta-estradiol [PMID 31614463]; 2,3,7,8-tetrachlorodibenzodioxine [PMID 19684285, 28213091, 33387578]; Delta(9)-tetrahydrocannabinol [PMID 29691375]; N(alpha)-methyl-L-tryptophan [PMID 31054353]; acrylamide [PMID 32763439]; aflatoxin B1 [PMID 30157460]; aristolochic acid A [PMID 33212167]; benzene [PMID 19162166]; benzo[a]pyrene [PMID 27901495]; bisphenol A [PMID 21786754, 25181051, 30903817, 31601247]; cisplatin [PMID 27392435]; cobalt dichloride [PMID 19320972, 19376846]; copper(II) sulfate [PMID 19549813]; cyclosporin A [PMID 25562108]; doxorubicin [PMID 19073829, 29803840]; ketoconazole [PMID 36621641]; progesterone [PMID 18037150]; sodium arsenite [PMID 20371982]; sodium dichromate [PMID 12760830]; sunitinib [PMID 31533062]; valproic acid [PMID 29154799].